Allopregnane-21-ol-3,20-dione (cpd18023) in ModelSEED biochemistry

formula C21H32O3, charge 0; SMILES C[C@]12CCC(=O)C[C@@H]1CC[C@@H]1[C@@H]2CC[C@]2(C)[C@@H](C(=O)CO)CC[C@@H]12; InChIKey USPYDUPOCUYHQL-KVHKMPIWSA-N

Synonyms: 5alpha-Dihydrodeoxycorticosterone; 5alpha-Pregnan-21-ol-3,20-dione

KEGG C18040

Formed in:
- NADPH + H+ + DOC <=> NADP + Allopregnane-21-ol-3,20-dione (rxn14322, EC 1.3.1.30)
Consumed in:
- NADPH + H+ + Allopregnane-21-ol-3,20-dione <=> NADP + 5-alpha-THDOC (rxn14176, EC 1.1.1.213)